beta-D-Galactopyranosyl-(1->3)-N-acetyl-D-galactosamine (cpd04497) in ModelSEED biochemistry

formula C14H25NO11, charge 0, mass 383.0; SMILES CC(=O)N[C@H]1C(O)O[C@H](CO)[C@H](O)[C@@H]1O[C@@H]1O[C@H](CO)[C@H](O)[C@H](O)[C@H]1O; InChIKey HMQPEDMEOBLSQB-UITYFYQISA-N

Synonyms: (Gal)1 (GalNAc)1; 2-(acetylamino)-2-deoxy-3-O-beta-D-galactopyranosyl-D-galactopyranose; 2-acetamido-2-deoxy-3-O-beta-D-galactopyranosyl-D-galactopyranose; 3-O-beta-D-galactosyl-N-acetyl-D-galactosamine; CPD-16184; D-galactosyl-3-N-acetyl-D-galactosamine; Galbeta1-3GalNAc; Galbeta1->3GalNAc

KEGG C07278; MetaCyc CPD-16184; ChEBI 546807

Formed in:
- H2O + D-Galactosyl-3-(N-acetyl-beta-D-galactosaminyl)-L-serine <=> beta-D-Galactopyranosyl-(1->3)-N-acetyl-D-galactosamine + Protein serine (rxn39470)
- H2O + Core1 <=> beta-D-Galactopyranosyl-(1->3)-N-acetyl-D-galactosamine + Glycoprotein-L-serine-or-L-threonine (rxn41292, EC 3.2.1.97)
- H2O + O(3)-[beta-D-galactosyl-(1->3)-N-acetyl-alpha-D-galactosaminyl]-L-seryl-[protein] <=> beta-D-Galactopyranosyl-(1->3)-N-acetyl-D-galactosamine + L-seryl-[protein] (rxn49985)
- H2O + O(3)-[beta-D-galactosyl-(1->3)-N-acetyl-alpha-D-galactosaminyl]-L-threonyl-[protein] <=> beta-D-Galactopyranosyl-(1->3)-N-acetyl-D-galactosamine + L-threonyl-[protein] (rxn53718)
- H2O + Core1 <=> beta-D-Galactopyranosyl-(1->3)-N-acetyl-D-galactosamine + Protein-L-serine-or-L-threonine (rxn57262)
Consumed in:
- beta-D-Galactopyranosyl-(1->3)-N-acetyl-D-galactosamine + GDP-beta-L-fucose <=> GDP + H+ + alpha-L-fucosyl-(1->2)-beta-D-galactosyl-(1->3)-N-acetyl-D-galactosamine (rxn55367)